Ortholog: protein ripply
KEGG ortholog K28315
Symbol: RIPPLY

[Diseases]
* Spondylocostal dysostosis (H00517)

[Functional classification]
* KEGG Orthology (KO) > Not Included in Pathway or Brite > Unclassified: genetic information processing > Transcription

[Genes in model organisms]
* Homo sapiens (human): RIPPLY2, RIPPLY3, RIPPLY1
* Mus musculus (house mouse): Ripply3, Ripply2, Ripply1
* Rattus norvegicus (rat): Ripply3, Ripply2, Ripply1
* Danio rerio (zebrafish): ripply1, ripply2, ripply3

[References]
* Kawamura A et al. Groucho-associated transcriptional repressor ripply1 is required for proper transition from the presomitic mesoderm to somites. Dev Cell 9:735-44 (2005) PMID:16326386
* Shibuya K et al. Isolation of two novel genes, DSCR5 and DSCR6, from Down syndrome critical region on human chromosome 21q22.2. Biochem Biophys Res Commun 271:693-8 (2000) PMID:10814524
